Pathway: L-arginine degradation via AST pathway
Organism: Shewanella frigidimarina (strain NCIMB 400)

Class: Amino-acid degradation

Sub-pathway: L-glutamate and succinate from L-arginine
Step 2 of 5: N-succinylarginine dihydrolase, gene astB (Sfri_2479), UniProt Q080J1, EC 3.5.3.23
  N(2)-succinyl-L-arginine + 2 H2O + 2 H(+) = N(2)-succinyl-L-ornithine + 2 NH4(+) + CO2 [RHEA:19533]
  Function: Catalyzes the hydrolysis of N(2)-succinylarginine into N(2)-succinylornithine, ammonia and CO(2).
  Evidence for the pathway: by sequence model
Step 4 of 5: N-succinylglutamate 5-semialdehyde dehydrogenase, gene astD (Sfri_3297), UniProt Q07XY1, EC 1.2.1.71
  N-succinyl-L-glutamate 5-semialdehyde + NAD(+) + H2O = N-succinyl-L-glutamate + NADH + 2 H(+) [RHEA:10812]
  Evidence for the pathway: by sequence model
Step 5 of 5: Succinylglutamate desuccinylase, gene astE (Sfri_1934), UniProt Q082N5, EC 3.5.1.96
  N-succinyl-L-glutamate + H2O = L-glutamate + succinate [RHEA:15169]
  Cofactors: Zn(2+)
  Function: Transforms N(2)-succinylglutamate into succinate and glutamate.
  Evidence for the pathway: by sequence model
